Pathway figure: Reconstructed network using StringDB of the dynamic interactome of KRASG12C (grey halo) in HEK293 cells identified in the AP-MS screen
Paper: Proteomic Mapping of the Interactome of KRAS Mutants Identifies New Features of RAS Signalling Networks and the Mechanism of Action of Sotorasib. Aoife Nolan, et al. Cancers (Basel). 2023 Aug;15(16). PMC10452836, F7
Automatic matches of the figure's words to Homo sapiens gene names (unchecked): KRAS, RADIL, WTIP, JUP

Caption: (A) Reconstructed network using StringDB of the dynamic interactome of KRASG12C (grey halo) in HEK293 cells identified in the AP-MS screen. Blue halo on proteins shows significantly increased binding to KRASG12C versus KRASG12C treated with Sotorasib p < 0.05. Red halos show significantly increased binding to KRASG12C treated with Sotorasib versus untreated KRASG12C p < 0.05. Proteins with blue nodes are involved in MAPK, proteins red nodes are PI3K related, and green nodes 14-3-3 domain superfamily related. Grey area shows proteins involved in lysosomal function and edges show evidence for interaction. (B) Reconstructed network using StringDB of the dynamic interactome of KRAS WT (grey halo) identified in the AP-MS screen. Blue halo on protein shows significantly increased binding to KRAS WT versus KRAS WT treated with Sotorasib p < 0.05. Red halo show significantly increased binding to KRAS WT treated with Sotorasib versus KRAS WT p < 0.05. Proteins with blue nodes are involved in mTOR signalling pathway, proteins red nodes are RAS GTPase binding. Edges show evidence for interaction. (C) Venn diagram representation of the proteins identified as specific interactors or KRAS WT and KRASG12C in our study with the proteins identified to be binding Sotorasib in MIAPaCa cells and heart tissue by Wang et al. [14]. (D) Network constructed using string DB of the 15 proteins that are in the intersection of the Venn diagram shown in (C). Edges show evidence for interaction (high confidence)
